Src intracellular signaling pathway and various cellular processes controlled by each pathway
Role of c-Src in Carcinogenesis and Drug Resistance. Lukmon Raji, et al. Cancers (Basel). 2024 Jan;16(1). PMC10778207, F4

Schematic diagram of Src intracellular signaling pathway and various cellular processes controlled by each pathway. Activation of RTK, integrin signaling, or viral integration activates c-Src. Activated c-Src activates downstream PI3K-AKT, STAT3, Ras-MAPK, and FAK pathways and regulates various cellular functions required for normal growth and development as well as carcinogenesis and drug resistance. The both-way arrow indicates that the components can be activated by each other [88,89,90,91,92]

Candidate Homo sapiens genes, from OCR of the figure and alias matching: SRC, STAT3, GRB2, MTOR, RHOA
